EC 3.4.15.1: peptidyl-dipeptidase A (BRENDA) (part 14 of 18)
Reaction: release of a C-terminal dipeptide, oligopeptide-/-Xaa-Yaa, when Xaa is not Pro, and Yaa is neither Asp nor Glu. Thus, conversion of angiotensin I to angiotensin II, with increase in vasoconstrictor activity, but no action on angiotensin II
Inhibitors (-) in Rattus norvegicus: perindopril (chronic administration of perindopril results in a decrease in body adiposity) [Weisinger 2008]; quinapril (18 mg/kg quinapril per day feeding for 3 days significantly reduces blood plasma ACE activity by 80%, quinapril administration for 16 days greatly decreases blood plasma ACE activity by 88% with 18 mg/kg per day, ACE activities in the heart, lung, and skeletal muscles of the 16-day ACE-inhibition with 18 mg/kg per day are 9%, 16%, and 22% of the controls, respectively) [Ren 2008]; enalapril [Diaz-Sylvester 2008]; genistein (0.003-0.3 mM genistein decreases the angiotensin-converting enzyme activity in blood plasma in a concentration-dependent manner; the isoflavone inhibits ACE in plasma and alters the vascular responses to angiotensin I and bradykinin, overview) [Montenegro 2009]; lisinopril (treatment with 75 mg/l lisinopril significantly reduces renal ACE activity without affecting renal ACE2 activity) [Hamming 2008]; not inhibited by MLN4760, SCH39370, amastatin bestatin, chymostatin, and p-chloromercuribenzoate [Diz 2008]; Gly-L-Ala-Hyp-Gly-L-Leu-Hyp-Gly-L-Pro (highest ACE-inhibitory activity) [Saiga 2008]; Gly-L-Ala-Hyp-Gly-L-Pro-L-Ala-Gly-L-Pro-Gly-Gly-L-Ile-Hyp-Gly-L-Glu-L-Arg-Gly [Saiga 2008]; Gly-L-Ile-Hyp-Gly-L-Glu-L-Arg-Gly-L-Pro-L-Val-Gly-L-Pro-L-Ser-Gly [Saiga 2008]; Gly-L-Leu-Hyp-Gly-L-Ser-L-Arg-Gly-L-Glu-L-Arg-Gly-L-Leu-Hyp-Gly [Saiga 2008]; chicken collagen hydrolysates possess ACE-inhibitory activities, chicken collagen hydrolysates inhibit about 30% of the activity of ACE, whereas further enzymatic treatment doubles their activities [Saiga 2008]; ramipril [Kim 2008, Velkoska 2010]; kaempferol (dose-dependent inhibition, 46% inhibition at 0.1 mM) [Olszanecki 2008]; not inhibited by resveratrol [Olszanecki 2008]; perindoprilat (strong inhibitor) [Olszanecki 2008]; captopril (inhibits in vivo and reduces the blood glucose level, but not the plasma insulin level) [Otani 2009]; sardine peptide (a protein hydrolysate derived from muscles of sardines, inhibits in vivo and reduces the blood glucose level, but not the plasma insulin level) [Otani 2009]; captopril (ACE inhibition during pregnancy and lactation in adult offspring rats induces behavioural changes, e.g. in the open field test, overview) [Mecawi 2009]; Ala-Ile [Nakahara 2010]; Ala-Phe [Nakahara 2010]; Ala-Trp [Nakahara 2010]; Ala-Tyr [Nakahara 2010]; Gly-Trp [Nakahara 2010]; Gly-Tyr [Nakahara 2010]; 2.7fold peptide-enriched soy sauce-like seasoning, termed Fermented Soybean Seasoning, FSS, shows ACE inhibitory activity with an IC50 of 0.454 mg/ml, fermentation method, overview. FSS shows antihypertensive effects, overview [Nakahara 2010]
Inhibitors (-) in Rattus norvegicus: nicotianamine [Nakahara 2010]; Ser-Tyr [Nakahara 2010]; Val-Gly [Nakahara 2010]; Val-Pro [Nakahara 2010]; aminoethyl-chitin (with 10%, 50%, and 90% deacetylation) [Wijesekara 2010]; captopril (synthetic ACE inhibitor and antihypertensive drug) [Wijesekara 2010]; chitooligosaccharide derivatives (i.e. COS, chitosan derivatives, polycationic polymers comprised principally of glucosamine units, generated via either chemical or enzymatic hydrolysis of chitosan. ACE inhibitory activity of hetero-COS, derived from crab chitin, is dependent on the degree of deacetylation of chitosan) [Wijesekara 2010]; chitosan trimer (effective in lowering blood pressure) [Wijesekara 2010]; dieckol (deribed from Ecklonia stolonifera) [Wijesekara 2010]; eckol (derived from Ecklonia stolonifera) [Wijesekara 2010]; ACE inhibitory peptides derived from marine organisms show a strong suppressive effect on systolic blood pressure of spontaneously hypertensive rats, and this antihypertensive activity is similar with captopril, a commercial antihypertensive drug. Hydrophobicity of the N-terminus is one of the common features of ACE inhibitory peptides, and may contribute to the inhibitory activity. No side effect observed on rats after administration of antihypertensive peptides. The peptides exhibit antihypertensive activity in vivo rather than in vitro. An antihypertensive peptide isolated from bonito fish hydrolysate product, is hydrolyzed by ACE to produce a smaller peptide than the initial one, which has 8fold increased ACE inhibitory activity compared with the initial peptide. Polyphenolic compounds inhibit ACE activity through sequestration of the enzyme metal factor, Zn2+ ion [Wijesekara 2010]; phlorofucofuroeckol A (derived from Ecklonia stolonifera) [Wijesekara 2010]; phlorotannins (e.g. from Ahnfeltiopsis flabelliformis, Ecklonia cava, Ecklonia stolonifera, Pelvetia siliqousa, and Undaria pinnatifida, phenolic compounds formed by the polymerization of phloroglucinol or defined as 1,3,5-trihydroxybenzene monomer units and biosynthesized through the acetate-malonate pathway. They are highly hydrophilic components with a wide range of molecular sizes ranging between 126-650 kDa. A closed ring dibenzo-1,4-dioxin moiety may be crucial for ACE inhibitory effects) [Wijesekara 2010]; enalaprilat (inhibits ACE and the bradykinin degradation in vivo, which is reversed by insulin) [Adam 2010]; metabolic effects of low dose angiotensin converting enzyme inhibitor in dietary obesity in the rat [Velkoska 2010]
Inhibitors (-) in Rattus norvegicus: perindopril (decreases food intake and circulating insulin in both diet groups, and hepatic ACE activity in high fat fed animals only, while decreased plasma leptin concentration with ACE inhibition is only evident in chow fed animals) [Velkoska 2010]; SPB1 (Bacillus subtilis crude lipopeptide biosurfactant, the biosurfactant displays a potent inhibition of ACE activity in vitro, IC50 is 1.37 mg/ml) [Zouari 2017]; (-)-epigallocatechin gallate [Takagaki 2015]; 5-(3,4,5-trihydroxyphenyl) 4-hydroxyvaleric acid [Takagaki 2015]; 5-(3,4,5-trihydroxyphenyl)-gamma-valerolactone (the metabolite has a hypotensive effect in vivo) [Takagaki 2015]; 5-(3,5-dihydroxyphenyl) 4-hydroxyvaleric acid [Takagaki 2015]; 5-(3,5-dihydroxyphenyl)-gamma-valerolactone (the metabolite has a hypotensive effect in vivo) [Takagaki 2015]; effects of metabolites produced from (-)-epigallocatechin gallate by rat intestinal bacteria on angiotensin I-converting enzyme activity and blood pressure in spontaneously hypertensive rats. All of the metabolites show ACE inhibitory activities and the order of IC50 is hydroxyphenyl valeric acids > 5-(3,4,5-trihydroxyphenyl)-gamma-valerolactone > 5-(3,4,5-trihydroxyphenyl) 4-hydroxyvaleric acid >> 5-(3,5-dihydroxyphenyl) 4-hydroxyvaleric acid >> 5-(3,5-dihydroxyphenyl)-gamma-valerolactone. Among the catechins, galloylated catechins exhibit stronger ACE inhibitory activity than nongalloylated catechins. Measurement of systolic blood pressure (SBP) after oral administration [Takagaki 2015]
Ki in Rattus norvegicus: 0.00048 mM for Leu-Lys-Tyr [Nakano 2006]; 0.0005 mM for Leu-Gln-Pro [Nakano 2006]; 0.00092 mM for Leu-Val-Tyr [Nakano 2006]
IC50 in Rattus norvegicus: 0.165 mM for verticinone (IC50: 0.165 mM) [Oh 2003]; 0.3128 mM for verticine (IC50: 0.3128 mM) [Oh 2003]; 0.5265 mM for peimisine (IC50: 0.5265 mM) [Oh 2003]; 0.1589 mM for quercetin-3-O-alpha-(6''-caffeoylglucosyl-beta-1,2-rhamnoside) (IC50: 0.1589 mM) [Oh 2004]; 0.351 mM for quercetin 3-O-alpha-(6''-p-coumaroylglucosyl-beta -1,2-rhamnoside) (IC50: 0.351 mM) [Oh 2004]; 0.3928 mM for kaempferol-3-alpha-arabinopyranoside (IC50: 0.3928 mM) [Oh 2004]; 0.4089 mM for isorhamnetin-3-beta-glucopyranoside (IC50: 0.4089 mM) [Oh 2004]; 0.7088 mM for quercetin-3-beta-glucopyranoside (IC50: 0.7088 mM) [Oh 2004]; 0.0162 mM for YGGY [Murray 2007]; 0.1 mM for PSGQYY [Murray 2007]; 0.733 mM for YGLF [Murray 2007]; 1 mM for KVLPVPQ [Murray 2007]; 0.0262 mM for KRQKYDI [Katayama 2008]; 0.552 mM for EKERERQ [Katayama 2008]; 0.0068 mM for bradykinin-potentiator B [Kodera 2006]; 0.021 mM for NWGPLV [Kodera 2006]; 0.031 mM for bradykinin-potentiator C [Kodera 2006]; 0.033 mM for PNNKPFQ [Kodera 2006]; 0.044 mM for YVVFK [Kodera 2006]; 0.064 mM for IPPGVPYWT [Kodera 2006]; 0.11 mM for PRVF [Kodera 2006]; 0.16 mM for QVVF [Kodera 2006]; 0.2 mM for TPRVF [Kodera 2006]; 0.73 mM for EDENNPFYLR [Kodera 2006]; 0.92 mM for ASYDTKF [Kodera 2006]; 0.0285 mM for Val-Lys-Lys-Val-Leu-Gly-Asn-Pro [Katayama 2007]; IC50 values of nicotianamine, Val-Gly, Gly-Tyr, Ser-Tyr, Ala-Tyr, Ala-Ile, Val-Pro, Ala-Phe, Gly-Trp, and Ala-Trp are 0.442 mg/ml, 0.172 mg/ml, 0.132 mg/ml, 0.132 mg/ml, 0.132 mg/ml, 0.132 mg/ml, 0.172 mg/ml, 0.224 mg/ml, 0.199 mg/ml, and 0.199 mg/ml [Nakahara 2010]; 0.132 mM for Gly-Tyr [Nakahara 2010]; 0.132 mM for Ala-Tyr [Nakahara 2010]; 0.132 mM for Ser-Tyr [Nakahara 2010]; 0.132 mM for Ala-Ile [Nakahara 2010]; 0.172 mM for Val-Pro [Nakahara 2010]; 0.172 mM for Val-Gly [Nakahara 2010]; 0.199 mM for Gly-Trp [Nakahara 2010]; 0.199 mM for Ala-Trp [Nakahara 2010]; 0.224 mM for Ala-Phe [Nakahara 2010]; 0.442 mM for nicotianamine [Nakahara 2010]; 0.0000001 mM for captopril [Wijesekara 2010]; 0.000038 mM for aminoethyl-chitin (with 50% deacetylation) [Wijesekara 2010]; 0.000064 mM for aminoethyl-chitin (with 10% deacetylation) [Wijesekara 2010]; 0.000103 mM for aminoethyl-chitin (with 90% deacetylation) [Wijesekara 2010]; 0.0009 mM for chitosan trimer [Wijesekara 2010]; 0.0127 mM for phlorofucofuroeckol A [Wijesekara 2010]
KM in Rattus norvegicus: 0.5 mM for hippuryl-Phe-Arg (heart enzyme) [Kalinina 1997]; 0.7 mM for hippuryl-Phe-Arg (lung enzyme) [Kalinina 1997]; 1.2 mM for hippuryl-His-Leu (lung enzyme) [Kalinina 1997]; 1.8 mM for hippuryl-His-Leu (kidney enzyme) [Kalinina 1997]; 1.8 mM for hippuryl-Phe-Arg (kidney enzyme) [Kalinina 1997]; 4 mM for hippuryl-His-Leu (heart enzyme) [Kalinina 1997]; 0.014 mM for LVVYPWTQRY (pH 7.5, 37°C, enzyme from testis, 200 mM NaCl) [Hayakari 2003]; 0.015 mM for LVVYPWTQRY (pH 7.5, 37°C, enzyme from brain, 200 mM NaCl) [Hayakari 2003]; 0.019 mM for LVVYPWTQRY (pH 7.5, 37°C, enzyme from brain, 10 mM NaCl) [Hayakari 2003]; 0.033 mM for LVVYPWTQRY (pH 7.5, 37°C, enzyme from testis, 10 mM NaCl) [Hayakari 2003]; 0.04 mM for angiotensin I (pH 7.5, 37°C, enzyme from brain, 200 mM NaCl) [Hayakari 2003]
kcat in Rattus norvegicus: 1.4 s-1 for angiotensin I (pH 7.5, 37°C, enzyme from brain, 200 mM NaCl) [Hayakari 2003]; 51 s-1 for LVVYPWTQRY (pH 7.5, 37°C, enzyme from testis, 10 mM NaCl) [Hayakari 2003]; 77 s-1 for LVVYPWTQRY (pH 7.5, 37°C, enzyme from testis, 200 mM NaCl) [Hayakari 2003]; 89 s-1 for LVVYPWTQRY (pH 7.5, 37°C, enzyme from brain, 200 mM NaCl) [Hayakari 2003]; 230 s-1 for LVVYPWTQRY (pH 7.5, 37°C, enzyme from brain, 10 mM NaCl) [Hayakari 2003]
Specific activity in Rattus norvegicus: during high-salt diets, activity of angiotensin-converting enzyme in the aorta progressively decreases to the minimal during week 1 and remains lower than control level for 1 month [Arutyunyan 2014]; rats exposed to a high-sodium diet show an enhanced ACE activity [Crestani 2014]
Function in Rattus norvegicus: ACE inhibition during pregnancy and lactation in adult offspring rats induces behavioural changes, e.g. in the open field test, overview [Mecawi 2009]; malfunction (effect of chronic pre-treatment with angiotensin converting enzyme inhibition on skeletal muscle mitochondrial recovery after ischemia/reperfusion. Chronic ACE inhibition reduced blood pressure and might reduce ischemia-induced mitochondrial respiratory chain dysfunction in the frequent setting of hindlimb ischemia-reperfusion, overview) [Thaveau 2010]; physiological function (ACE catalyzes the extracellular formation of angiotensin II, and degradation of bradykinin, thus regulating blood pressure and renal handling of electrolytes. ACE added to smooth muscle cells resultes in transcriptional stimulation of the genes of bradykinin receptors B1 and B2. ACE enhances the activation of platelet-derived growth factor receptor beta signaling pathway) [Lucero 2010]; physiological function (peptidases angiotensin-converting enzyme, together with neutral endopeptidase 24.11, mediates most of the kinin catabolism in normal cardiac tissue) [Adam 2010]; metabolic effects of low dose angiotensin converting enzyme inhibitor in dietary obesity in the rat [Velkoska 2010]; malfunction (ACE2 gene transfer to the rostral ventrolateral medulla in spontaneously hypertensive rats attenuates the increased tonically active glutamatergic inputs to the rostral ventrolateral medulla in spontaneously hypertensive rats) [Wang 2014]; malfunction (inhibition of ACE leads to amelioration of endothelial function, vascular remodeling, and reduction in atherosclerosis progression) [Reis 2018]; ACE colocalizes with beta-arrestin1 [Reis 2018]; physiological function (binding of captopril to angiotensin I-converting enzyme triggers activation of signaling pathways via JNK and ERK1/2 phosphorylation. Captopril leads to gene modulation trough binding to ACE causing a decrease of COX2 expression and an increase of AP2 expression. ACE interacts with beta-arrestin1, and this interaction seems to increase under captopril stimulation in CHO-ACE cells) [Reis 2018]; malfunction (protective and the curative effects of Bacillus subtilis SPB1 crude lipopeptide biosurfactant in alleviating induced obesity complications in rats fed on high-fat-high-fructose diet (HFFD) via inhibition of ACE activity. Administration of SPB1 biosurfactant reduced significantly (34%) the peak of blood glucose concentration 60 min after glucose administration, as compared with untreated rats fed on HFFD. SPB1 lipopeptides treatments improves some of serum electrolytes such as Na+, K+, Ca2+, and Mg2+) [Zouari 2017]
Expression in Rattus norvegicus: down-regulated (alpha-linolenic acid downregulates ACE expression in the aorta of spontaneously hypertensive rats, but not in other organs, via feeding of 10% alpha-linolenic acid-rich flaxseed oil, control is feeding of high oleic safflower oil) [Ogawa 2009]; down-regulated (ACE activity is significantly decreased in heart membranes 4-8 weeks post-streptozotocin injection) [Adam 2010]
Localisation in Rattus norvegicus: membrane (vascular surface membrane) [Ward 1982]; membrane [Diz 2008, Velkoska 2010]; extracellular [Lucero 2010]; subcellular localization study, selective nuclear localization of ACE in smooth muscle cells and umbilical vein cells, HUVEC, may require the expression of specific protein receptors in these cells, overview. Mechanism of ACE endocytosis, overview [Lucero 2010]; nuclear envelope [Lucero 2010]; nucleus (transcriptional regulation by exogenous ACE may involve its nuclear localization, nuclear localization of ACE is impaired by selective inhibitors of endocytosis) [Lucero 2010]
Source tissue in Rattus norvegicus: brain [Patchett 1985, Hayakari 2003]; kidney [Ondetti 1982, Corvol 1995, Kalinina 1997, Diaz-Sylvester 2008, Otani 2009, Lucero 2010, Ogawa 2009, Zouari 2017]; lung [Ondetti 1982, Huang 1984, Kido 1984, Corvol 1995, Yokosawa 1985, Velletri 1985, Lanzillo 1977b, Kalinina 1997, Hagiwara 2005, Ren 2008, Richardson 2008, Ogawa 2009]; heart [Ikemoto 1989, Kalinina 1997, Ren 2008, Ogawa 2009]; testis [Corvol 1995, Velletri 1985, Hayakari 2003]; trachea [Piedimonte 1991]; cerebrospinal fluid [Yoshida 1990]; brain (corpus striatum) [Strittmatter 1985]; intestine (intestinal mucosa and arteries) [Ward 1982]; ovary (follicular granulosa cells, corpora lutea, germinal epithelium, ovarian blood vessels, high levels of activity on the surface of granulosa cells) [Daud 1990]; blood plasma [Oh 2003, Oh 2004, Ren 2008, Montenegro 2009, Hamming 2008, Diz 2008, Saiga 2008, Crestani 2014]; kidney ACE mRNA in the kidney is significantoly higher in the exercise rats than in the control rats [Maeda 2005]; aorta [Xu 2006, Olszanecki 2008, Otani 2009, Lucero 2010, Ogawa 2009, Arutyunyan 2014]; aortic endothelial cell [Xu 2006]; serum [Xu 2006]; liver (angiotensin-converting enzyme inhibitor enhances the liver regeneration in rats after partial hepatectomy) [Yayama 2007]; aorta (the direct antioxidative and anti-inflammatory effects of peroxisome proliferator-activated receptors ligands are associated with the inhibition of angiotensin converting enzyme expression in streptozotocin-induced diabetic rat aorta) [Toba 2006]; blood serum [Hayashi 2007]; skeletal muscle [Ren 2008]; cardiovascular system [Montenegro 2009]; kidney (highly expressed in the kidney) [Hamming 2008]; renal cortex [Hamming 2008]; medulla oblongata (dorsomedial medulla) [Diz 2008]; liver [Kim 2008, Velkoska 2010]; mesentery [Otani 2009]; gastrocnemius (ischemic and contralateral non-ischemic legs) [Thaveau 2010]; skeletal muscle (from hind limb) [Thaveau 2010]; endothelial cell [Lucero 2010]; smooth muscle cell (from aorta, extracellular ACE binds to smooth muscle cells, overview) [Lucero 2010]; heart (heart membrane, ACE activity is significantly higher in hearts of young Zucker rats than in those of Sprague-Dawley rats) [Adam 2010]; myocardium [Adam 2010]; mesangial cell (primary) [Reis 2018]; ACE colocalizes with beta-arrestin1 [Reis 2018]
Post-translational modification in Rattus norvegicus: side-chain modification (glycoprotein) [Ondetti 1982, Corvol 1995, Velletri 1985]; side-chain modification (contains 8% carbohydrate) [Ondetti 1982]
Subunits in Rattus norvegicus: x * 139000, SDS-PAGE with 7% acryl amide [Ondetti 1982]; x * 165000, SDS-PAGE [Strittmatter 1985]; x * 91000, SDS-PAGE [Lanzillo 1977b]; ACE contains transactivation domains in its sequence [Lucero 2010]
Molecular weight in Rattus norvegicus: 139000 Da (x * 139000, SDS-PAGE with 7% acryl amide) [Ondetti 1982]; 270000 Da (gel filtration) [Ondetti 1982]; 230000 Da (gel filtration) [Yoshida 1990]; 165000 Da (x * 165000, SDS-PAGE) [Strittmatter 1985]; 84000 Da (gel filtration) [Lanzillo 1977b]; 91000 Da (x * 91000, SDS-PAGE) [Lanzillo 1977b]
pH optimum in Rattus norvegicus: 7.5 [Hayakari 2003]; 7.8 (assay at) [Otani 2009]; 7.5-7.9 (assay at) [Lucero 2010]; 8.3 (assay at) [Ogawa 2009, Velkoska 2010, Crestani 2014]; 7.4 (assay at) [Adam 2010, Arutyunyan 2014]; 8 (assay at) [Zouari 2017]
pH range in Rattus norvegicus: 5.5-9.5 (pH 5.5: 55% of maximal acticity, pH 50°C: about 50% of maximal activity, enzyme from brain, hydrolysis of LVVYPWTQRY) [Hayakari 2003]
Temperature optimum in Rattus norvegicus: 37 °C (assay at) [Lucero 2010, Ogawa 2009, Adam 2010, Velkoska 2010, Arutyunyan 2014, Crestani 2014, Zouari 2017]
Thermal stability in Rattus norvegicus: chelators and Co2+ markedly potentiate the thermal denaturation [Velletri 1985]; 55 °C (lung enzyme looses 50% of the activity after 1.5 min, testicular enzyme looses 50% loss of activity) [Velletri 1985]
Stability in Rattus norvegicus: zinc may contribute to the structural integrity and thermal stability of angiotensin-converting enzyme in each tissue [Velletri 1985]
Cloning in Rattus norvegicus: stable recombinant expression of ACE in CHO cells and quantitative real-time RT-PCR expression analysis [Reis 2018]
Purification in Rattus norvegicus: native enzyme, nucleus preparation, gel filtration [Lucero 2010]
Application in Rattus norvegicus: medicine (genistein has a potentially preventive role against cardiovascular diseases. Genistein inhibits the expression of angiotensin-converting enzyme via estrogen receptor and subsequently ERK1/2 signaling pathway in rat aortic endothelial cells. Down-regulation of the angiotensin-convering enzyme with a consequent change in circulating levels of angiotensin II, vasorelaxant angiotensin(1-7) and bradykinin plays an important role in cardiovascular effects of genistein through the ERK1/2 pathway) [Xu 2006]; medicine (in the early phase of diabetes, the angiotensin-converting enzyme inhibitorramipril reverses glomerular overexpression and activation of some critical growth factor pathways and increases protection against oxidative stress. These effects involve B2-kinin receptor activation) [Allard 2007]; medicine (antihypertensive effect of angiotensin I-converting enzyme inhibitory peptides from a sesame protein hydrolysate in spontaneously hypertensive rats. Sesam peptide powder would be a beneficial ingredient for preventing and providing therapy against hypertension and its related diseases) [Nakano 2006]; medicine (combination therapy with an angiotensin-converting enzyme inhibitor and beta-adrenoceptor blocker without intrinsic sympathomimetic activity should be used in the therapy of chronic heart failure) [Fedorov 2006]; medicine (modulation of the renin-angiotensin system by enalapril is important for body weight regulation and can be of beneficial effect in the treatment of obesity and related diseases) [Santos 2008]; medicine (angiotensin-converting enzyme inhibition (lisinopril) and AT1 receptor blockade reduce the tubular damage and apoptosis in the contralateral testes after unilateral testicular torsion. The beneficial effect of these drugs may arise from inhibition of ischemic process resulting from increased sympathetic activity and elimination of insults subsequent to dysregulation of the renin-angiotensin system) [Gokce 2008]; medicine (peptide derived from tuna dark muscle would be a beneficial ingredient for functional food or pharmaceuticals against hypertension and its related diseases) [Qian 2007]; medicine (chronic inhibition of angiotensin II synthesis from birth specifically reduces the development of adiposity in the rat) [Weisinger 2008]; medicine (ACE inhibition is a therapeutic target in treating peripheral occlusive arterial disease) [Ren 2008]; drug development (ACE is the molecular targets of inhibitory drugs that favorably influence diabetic complications) [Adam 2010]
Application in Rattus norvegicus: medicine (hypertension is a global health problem, and angiotensin I (ANG I)-converting enzyme (ACE) inhibitors are largely used to control this pathology) [Reis 2018]

References:
[Patchett 1985] Patchett, A.A.; Cordes, E.H. The design and properties of N-carboxyalkyldipeptide inhibitors of angiotensin-converting enzyme (1985), Adv. Enzymol. Relat. Areas Mol. Biol., 57, 1-84.
[Ondetti 1982] Ondetti, M.A.; Cushman, D.W. Enzymes of the renin-angiotensin system and their inhibitors (1982), Annu. Rev. Biochem., 51, 283-308.
[Huang 1984] Huang, L.; Rowin, G.; Dunn, J.; Sykes, R.; Dobna, R.; Mayles, B.A.; Gross, D.M.; Burg, R.W. Discovery, purification and characterization of the angiotensin converting enzyme inhibitor, L-681,176, produced by Streptomyces sp. MA 5143a (1984), J. Antibiot., 37, 462-465.
[Kido 1984] Kido, Y.; Hamakado, T.; Anno, M.; Miyagawa, E.; Motoki, Y. Isolation and characterization of I5B2, a new phosphorus containing inhibitor of angiotensin I converting enzyme produced by Actinomadura sp (1984), J. Antibiot., 37, 965-969.
[Ikemoto 1989] Ikemoto, F.; Song, G.B.; Tominaga, M.; Yamamoto, K. Endogenous inhibitor of angiotensin converting enzyme in the rat heart (1989), Biochem. Biophys. Res. Commun., 159, 1093-1099.
[Corvol 1995] Corvol, P.; Williams, T.A.; Soubrier, F. Peptidyl dipeptidase A: angiotensin I-converting enzyme (1995), Methods Enzymol., 248, 283-305.
[Piedimonte 1991] Piedimonte, G.; McDonald, D.M.; Nadel, J.A. Neutral endopeptidase and kininase II mediate glucocorticoid inhibition of neurogenic inflammation in the rat trachea (1991), J. Clin. Invest., 88, 40-44.
[Yoshida 1990] Yoshida, T.; Nosaka, S. Some characteristics of a peptidyl dipeptidase (kininase II) from rat CSF: differential effects of NaCl on the sequential degradation steps of bradykinin (1990), J. Neurochem., 55, 1861-1869.
[Yokosawa 1985] Yokosawa, H.; Endo, S.; Ohgaki, Y.; Maeyama, J.; Ishii, S. Hydrolysis of substance P and its analogs by angiotensin-converting enzyme from rat lung. Characterization of endopeptidase activity of the enzyme (1985), J. Biochem., 98, 1293-1299.
[Strittmatter 1985] Strittmatter, S.M.; Thiele, E.A.; Kapiloff, M.S.; Snyder, S.H. A rat brain isozyme of angiotensin-converting enzyme. Unique specificity for amidated peptide substrates (1985), J. Biol. Chem., 260, 9825-9832.
[Ward 1982] Ward, P.E.; Sheridan, M.A. Angiotensin I converting enzyme of rat intestinal and vascular surface membrane (1982), Biochim. Biophys. Acta, 716, 208-216.
[Velletri 1985] Velletri, P.A.; Billingsley, M.L.; Lovenberg, W. Thermal denaturation of rat pulmonary and testicular angiotensin-converting enzyme isozymes. Effects of chelators and CoCl2 (1985), Biochim. Biophys. Acta, 839, 71-82.
[Lanzillo 1977b] Lanzillo, J.J.; Fanburg, B.L. Low molecular weight angiotensin I converting enzyme from rat lung (1977), Biochim. Biophys. Acta, 491, 339-344.
[Daud 1990] Daud, A.I.; Bumpus, F.M.; Husain, A. Characterization of angiotensin I-converting enzyme (ACE)-containing follicles in the rat ovary during the estrous cycle and effects of ACE inhibitor on ovulation (1990), Endocrinology, 126, 2927-2934.
[Kalinina 1997] Kalinina, E.V.; Posdnev, V.F.; Komissarova, N.V.; Gomazkov, O.A. Effect of new peptide inhibitors on the ratio of angiotensin I-converting and kinin-degrading activities of dipeptidyl carboxypeptidase (angiotensin-converting enzyme) (1997), Biochemistry, 62, 247-250.
[Hayakari 2003] Hayakari, M.; Satoh, K.; Izumi, H.; Kudoh, T.; Asano, J.; Yamazaki, T.; Tsuchida, S. Kinetic-controlled hydrolysis of Leu-Val-Val-hemorphin-7 catalyzed by angiotensin-converting enzyme from rat brain (2003), Peptides, 24, 1075-1082.
[Oh 2003] Oh, H.; Kang, D.G.; Lee, S.; Lee, Y.; Lee, H.S. Angiotensin converting enzyme (ACE) inhibitory alkaloids from Fritillaria ussuriensis (2003), Planta Med., 69, 564-565.
[Maeda 2005] Maeda, S.; Iemitsu, M.; Jesmin, S.; Miyauchi, T. Acute exercise causes an enhancement of tissue renin-angiotensin system in the kidney in rats (2005), Acta Physiol. Scand., 185, 79-86.
[Oh 2004] Oh, H.; Kang, D.G.; Kwon, J.W.; Kwon, T.O.; Lee, S.Y.; Lee, D.B.; Lee, H.S. Isolation of angiotensin converting enzyme (ACE) inhibitory flavonoids from Sedum sarmentosum (2004), Biol. Pharm. Bull., 27, 2035-2037.
[Hagiwara 2005] Hagiwara, S.Y.; Takahashi, M.; Shen, Y.; Kaihou, S.; Tomiyama, T.; Yazawa, M.; Tamai, Y.; Sin, Y.; Kazusaka, A.; Terazawa, M. A phytochemical in the edible Tamogi-take mushroom (Pleurotus cornucopiae), D-mannitol, inhibits ACE activity and lowers the blood pressure of spontaneously hypertensive rats (2005), Biosci. Biotechnol. Biochem., 69, 1603-1605.
[Xu 2006] Xu, Y.Y.; Yang, C.; Li, S.N. Effects of genistein on angiotensin-converting enzyme in rats (2006), Life Sci., 79, 828-837.
[Allard 2007] Allard, J.; Buleon, M.; Cellier, E.; Renaud, I.; Pecher, C.; Praddaude, F.; Conti, M.; Tack, I.; Girolami, J.P. ACE inhibitor reduces growth factor receptor expression and signaling but also albuminuria through B2-kinin glomerular receptor activation in diabetic rats (2007), Am. J. Physiol. Renal Physiol., 293, F1083-F1092.
[Yayama 2007] Yayama, K.; Sugiyama, K.; Miyagi, R.; Okamoto, H. Angiotensin-converting enzyme inhibitor enhances liver regeneration following partial hepatectomy: involvement of bradykinin B2 and angiotensin AT1 receptors (2007), Biol. Pharm. Bull., 30, 591-594.
[Nakano 2006] Nakano, D.; Ogura, K.; Miyakoshi, M.; Ishii, F.; Kawanishi, H.; Kurumazuka, D.; Kwak, C.J.; Ikemura, K.; Takaoka, M.; Moriguchi, S.; Iino, T.; Kusumoto, A.; Asami, S.; Shibata, H.; Kiso, Y.; Matsumura, Y. Antihypertensive effect of angiotensin I-converting enzyme inhibitory peptides from a sesame protein hydrolysate in spontaneously hypertensive rats (2006), Biosci. Biotechnol. Biochem., 70, 1118-1126.
[Fedorov 2006] Fedorov, V.N.; Salnikov, E.V.; Sidorov, A.V.; Bogatushin, A.V.; Fateev, M.M. Survival of rats with experimental chronic heart failure depending on pharmacodynamic and pharmacokinetic parameters of angiotensin-converting enzyme inhibitors and beta-adrenoceptor blockers (2006), Bull. Exp. Biol. Med., 141, 40-43.
[Murray 2007] Murray, B.A.; FitzGerald, R.J. Angiotensin converting enzyme inhibitory peptides derived from food proteins: biochemistry, bioactivity and production (2007), Curr. Pharm. Des., 13, 773-791.
[Toba 2006] Toba, H.; Miki, S.; Shimizu, T.; Yoshimura, A.; Inoue, R.; Sawai, N.; Tsukamoto, R.; Murakami, M.; Morita, Y.; Nakayama, Y.; Kobara, M.; Nakata, T. The direct antioxidative and anti-inflammatory effects of peroxisome proliferator-activated receptors ligands are associated with the inhibition of angiotensin converting enzyme expression in streptozotocin-induced diabetic rat aorta (2006), Eur. J. Pharmacol., 549, 124-132.
[Santos 2008] Santos, E.L.; de Picoli Souza, K.; Guimaraes, P.B.; Reis, F.C.; Silva, S.M.; Costa-Neto, C.M.; Luz, J.; Pesquero, J.B. Effect of angiotensin converting enzyme inhibitor enalapril on body weight and composition in young rats (2008), Int. Immunopharmacol., 8, 247-253.
[Gokce 2008] Gokce, G.; Karboga, H.; Yildiz, E.; Ayan, S.; Gultekin, Y. Effect of angiotensin-converting enzyme inhibition and angiotensin II type 1 receptor blockade on apoptotic changes in contralateral testis following unilateral testicular torsion (2008), Int. Urol. Nephrol., 40, 989-995.
[Qian 2007] Qian, Z.J.; Je, J.Y.; Kim, S.K. Antihypertensive effect of angiotensin i converting enzyme-inhibitory peptide from hydrolysates of Bigeye tuna dark muscle, Thunnus obesus (2007), J. Agric. Food Chem., 55, 8398-8403.
[Katayama 2008] Katayama, K.; Anggraeni, H.E.; Mori, T.; Ahhmed, A.M.; Kawahara, S.; Sugiyama, M.; Nakayama, T.; Maruyama, M.; Muguruma, M. Porcine skeletal muscle troponin is a good source of peptides with Angiotensin-I converting enzyme inhibitory activity and antihypertensive effects in spontaneously hypertensive rats (2008), J. Agric. Food Chem., 56, 355-360.
[Kodera 2006] Kodera, T.; Nio, N. Identification of an angiotensin I-converting enzyme inhibitory peptides from protein hydrolysates by a soybean protease and the antihypertensive effects of hydrolysates in spontaneously hypertensive model rats (2006), J. Food Sci., 71, C164-C173.
[Katayama 2007] Katayama, K.; Katayama, K.; Mori, T.; Kawahara, S.; Miake, K.; Kodama, Y.; Sugiyama, M.; Kawamura, Y.; Nakayama, T.; Maruyama, M.; Muguruma, M. Angiotensin-I converting enzyme inhibitory peptide derived from porcine skeletal muscle myosin and its antihypertensive activity in spontaneously hypertensive rats (2007), J. Food Sci., 72, S702-S706.
[Hayashi 2007] Hayashi, A.; Kimoto, K. Nicotianamine preferentially inhibits angiotensin I-converting enzyme (2007), J. Nutr. Sci. Vitaminol., 53, 331-336.
[Weisinger 2008] Weisinger, H.S.; Begg, D.P.; Egan, G.F.; Jayasooriya, A.P.; Lie, F.; Mathai, M.L.; Sinclair, A.J.; Wark, J.D.; Weisinger, R.S. Angiotensin converting enzyme inhibition from birth reduces body weight and body fat in Sprague-Dawley rats (2008), Physiol. Behav., 93, 820-825.
[Ren 2008] Ren, J.; Li, H.; Prior, B.M.; Yang, H.T. Angiotensin converting enzyme inhibition enhances collateral artery remodeling in rats with femoral artery occlusion (2008), Am. J. Med. Sci., 335, 177-187.
[Diaz-Sylvester 2008] Diaz-Sylvester, P.L.; Fiori, M.C.; Dieguez, S.M.; Mueller, A.C.; Lopardo, M.L.; Amorena, C.E. Effect of chronic inhibition of converting enzyme on proximal tubule acidification (2008), Am. J. Physiol. Regul. Integr. Comp. Physiol., 294, R2014-R2020.
[Montenegro 2009] Montenegro, M.F.; Pessa, L.R.; Tanus-Santos, J.E. Isoflavone genistein inhibits the angiotensin-converting enzyme and alters the vascular responses to angiotensin I and bradykinin (2009), Eur. J. Pharmacol., 607, 173-177.
[Hamming 2008] Hamming, I.; van Goor, H.; Turner, A.J.; Rushworth, C.A.; Michaud, A.A.; Corvol, P.; Navis, G. Differential regulation of renal angiotensin-converting enzyme (ACE) and ACE2 during ACE inhibition and dietary sodium restriction in healthy rats (2008), Exp. Physiol., 93, 631-638.
[Diz 2008] Diz, D.I.; Garcia-Espinosa, M.A.; Gegick, S.; Tommasi, E.N.; Ferrario, C.M.; Ann Tallant, E.; Chappell, M.C.; Gallagher, P.E. Injections of angiotensin-converting enzyme 2 inhibitor MLN4760 into nucleus tractus solitarii reduce baroreceptor reflex sensitivity for heart rate control in rats (2008), Exp. Physiol., 93, 694-700.
[Saiga 2008] Saiga, A.; Iwai, K.; Hayakawa, T.; Takahata, Y.; Kitamura, S.; Nishimura, T.; Morimatsu, F. Angiotensin I-converting enzyme-inhibitory peptides obtained from chicken collagen hydrolysate (2008), J. Agric. Food Chem., 56, 9586-9591.
[Kim 2008] Kim, M.Y.; Baik, S.K.; Park, D.H.; Jang, Y.O.; Suk, K.T.; Yea, C.J.; Lee, I.Y.; Kim, J.W.; Kim, H.S.; Kwon, S.O.; Cho, M.Y.; Ko, S.B.; Chang, S.J.; Um, S.H.; Han, K.H. Angiotensin receptor blockers are superior to angiotensin-converting enzyme inhibitors in the suppression of hepatic fibrosis in a bile duct-ligated rat model (2008), J. Gastroenterol., 43, 889-896.
[Richardson 2008] Richardson, M.A.; Gupta, A.; OBrien, L.A.; Berg, D.T.; Gerlitz, B.; Syed, S.; Sharma, G.R.; Cramer, M.S.; Heuer, J.G.; Galbreath, E.J.; Grinnell, B.W. Treatment of sepsis-induced acquired protein C deficiency reverses angiotensin-converting enzyme-2 inhibition and decreases pulmonary inflammatory response (2008), J. Pharmacol. Exp. Ther., 325, 17-26.
[Olszanecki 2008] Olszanecki, R.; Bujak-Gizycka, B.; Madej, J.; Suski, M.; Wolkow, P.P.; Jawien, J.; Korbut, R. Kaempferol, but not resveratrol inhibits angiotensin converting enzyme (2008), J. Physiol. Pharmacol., 59, 387-392.
[Otani 2009] Otani, L.; Ninomiya, T.; Murakami, M.; Osajima, K.; Kato, H.; Murakami, T. Sardine peptide with angiotensin I-converting enzyme inhibitory activity improves glucose tolerance in stroke-prone spontaneously hypertensive rats (2009), Biosci. Biotechnol. Biochem., 73, 2203-2209.
[Mecawi 2009] Mecawi, A.S.; Araujo, I.G.; Fonseca, F.V.; Almeida-Pereira, G.; Cortes, W.S.; Rocha, F.F.; Reis, L.C. Behavioural changes induced by angiotensin-converting enzyme inhibition during pregnancy and lactation in adult offspring rats (2009), Clin. Exp. Pharmacol. Physiol., 36, 495-500.
[Thaveau 2010] Thaveau, F.; Zoll, J.; Bouitbir, J.; Nguessan, B.; Plobner, P.; Chakfe, N.; Kretz, J.G.; Richard, R.; Piquard, F.; Geny, B. Effect of chronic pre-treatment with angiotensin converting enzyme inhibition on skeletal muscle mitochondrial recovery after ischemia/reperfusion (2010), Fundam. Clin. Pharmacol., 24, 333-340.
[Nakahara 2010] Nakahara, T.; Sano, A.; Yamaguchi, H.; Sugimoto, K.; Chikata, H.; Kinoshita, E.; Uchida, R. Antihypertensive effect of peptide-enriched soy sauce-like seasoning and identification of its angiotensin I-converting enzyme inhibitory substances (2010), J. Agric. Food Chem., 58, 821-827.
[Lucero 2010] Lucero, H.A.; Kintsurashvili, E.; Marketou, M.E.; Gavras, H. Cell signaling, internalization, and nuclear localization of the angiotensin converting enzyme in smooth muscle and endothelial cells (2010), J. Biol. Chem., 285, 5555-5568.
[Ogawa 2009] Ogawa, A.; Suzuki, Y.; Aoyama, T.; Takeuchi, H. Dietary alpha-linolenic acid inhibits angiotensin-converting enzyme activity and mRNA expression levels in the aorta of spontaneously hypertensive rats (2009), J. Oleo Sci., 58, 355-360.
[Wijesekara 2010] Wijesekara, I.; Kim, S.K. Angiotensin-I-converting enzyme (ACE) inhibitors from marine resources: prospects in the pharmaceutical industry (2010), Mar. Drugs, 8, 1080-1093.
[Adam 2010] Adam, A.; Leclair, P.; Montpas, N.; Koumbadinga, G.A.; Bachelard, H.; Marceau, F. Altered cardiac bradykinin metabolism in experimental diabetes caused by the variations of angiotensin-converting enzyme and other peptidases (2010), Neuropeptides, 44, 69-75.
[Velkoska 2010] Velkoska, E.; Warner, F.J.; Cole, T.J.; Smith, I.; Morris, M.J. Metabolic effects of low dose angiotensin converting enzyme inhibitor in dietary obesity in the rat (2010), Nutr. Metab. Cardiovasc. Dis., 20, 49-55.
[Wang 2014] Wang, Y.K.; Shen, D.; Hao, Q.; Yu, Q.; Wu, Z.T.; Deng, Y.; Chen, Y.F.; Yuan, W.J.; Hu, Q.K.; Su, D.F.; Wang, W.Z. Overexpression of angiotensin-converting enzyme 2 attenuates tonically active glutamatergic input to the rostral ventrolateral medulla in hypertensive rats (2014), Am. J. Physiol. Heart Circ. Physiol., 307, H182-H190.
[Arutyunyan 2014] Arutyunyan, T.; Korystova, A.; Kublik, L.; Levitman, M.; Shaposhnikova, V.; Appazov, N.; Narmanova, R.; Ibadullayeva, S.; Korystov, Y. Camel thorn extract reduces activity of angiotensin-converting enzyme in rat aorta increased during aging and treatment with NO-Synthase inhibitor (2014), Bull. Exp. Biol. Med., 158, 222-224.
[Crestani 2014] Crestani, S.; Gasparotto Junior, A.; Marques, M.C.; Sullivan, J.C.; Webb, R.C.; da Silva-Santos, J.E. Enhanced angiotensin-converting enzyme activity and systemic reactivity to angiotensin II in normotensive rats exposed to a high-sodium diet (2014), Vascul. Pharmacol., 60, 67-74.
[Reis 2018] Reis, R.I.; Nogueira, M.D.; Campanha-Rodrigues, A.L.; Pereira, L.M.; Andrade, M.C.C.; Parreiras-E-Silva, L.T.; Costa-Neto, C.M.; Mortara, R.A.; Casarini, D.E. The binding of captopril to angiotensin I-converting enzyme triggers activation of signaling pathways (2018), Am. J. Physiol. Cell Physiol., 315, C367-C379 .
[Zouari 2017] Zouari, R.; Hamden, K.; El Feki, A.; Chaabouni, K.; Makni-Ayadi, F.; Sallemi, F.; Ellouze-Chaabouni, S.; Ghribi-Aydi, D. Evaluation of Bacillus subtilis SPB1 biosurfactant effects on hyperglycemia, angiotensin I-converting enzyme (ACE) activity and kidney function in rats fed on high-fat-high-fructose diet (2017), Arch. Physiol. Biochem., 123, 112-120 .
[Takagaki 2015] Takagaki, A.; Nanjo, F. Effects of metabolites produced from (-)-epigallocatechin gallate by rat intestinal bacteria on angiotensin I-converting enzyme activity and blood pressure in spontaneously hypertensive rats (2015), J. Agric. Food Chem., 63, 8262-8266 .